Inflammatory reflex
In search of autonomic balance: the good, the bad, and the ugly. François M. Abboud. Am J Physiol Regul Integr Comp Physiol. 2010 Jun;298(6):R1449-R1467. PMC2886699, F7

Inflammatory reflex. Inflammatory products of tissue injury (TNF, IL-1) activate sensory vagal afferent signals that are relayed to nucleus tractus solitarus and reflexly activate vagus efferent activity to inhibit cytokine synthesis through the cholinergic anti-inflammatory pathway [from Tracey ()].
